nickel hydroxide
Mus musculus, Comparative Toxicogenomics Database, MeSH C037473

Nickel hydroxide analog results in increased expression of mRNA:
- Apcs, Ccl2, Cd68, Hmox1, Il6, Tnf, Vcam1 (PMID 20864429)

Nickel hydroxide analog results in increased expression of protein:
- Apcs (PMID 24278546)
